# CHO2 (Phosphatidylethanolamine N-methyltransferase, P05374), Saccharomyces cerevisiae S288c

Lipid metabolism enzyme curated in SwissLipids (SLP:000000085). Curated reactions: 1.

- S-adenosyl-L-methionine + 1,2-diacyl-sn-glycero-3-phosphoethanolamine => S-adenosyl-L-homocysteine + H+ + 1,2-diacyl-sn-glycero-3-phospho-N-methylethanolamine [RHEA:11165]